Organism: Homo sapiens
Assembly: Homotrimer

Components:
1. COL26A1 (Collagen alpha-1(XXVI) chain, UniProt Q96A83), 3 copies

Evidence: biological system reconstruction evidence based on inference from background scientific knowledge used in manual assertion (ECO:0005547)
References: PMID 1916105, PMID 17876790

Complex: Collagen type XXVI trimer
Complex Portal accession: CPX-1767
Also called: Type XXVI collagen

Expressed in undifferentiated mesenchymal cells and may play a role in the epithelial-mesenchymal transition.

Properties: Triple-helices consisting of about 1000 amino acids per chain forming a coiled coil structure. Each polypeptide forms a left-handed helix in which every third residue, glycine, comes into the centre of the superhelix.

Gene Ontology: extracellular matrix structural constituent (GO:0005201); collagen type XXVI trimer (GO:1990324)